Listeria monocytogenes 10403S: enzymatic reactions outside pathways, EC 6.2

Source: 10403s_RastCyc

Reactions:
- ATP + 2-succinylbenzoate + coenzyme A <=> 4-(2'-carboxyphenyl)-4-oxobutyryl-CoA + ADP + phosphate (EC 6.2.1.26; RXN-7614)
   enzyme: FIG000860: O-succinylbenzoic acid--CoA ligase (EC 6.2.1.26), encoded by LMRG_01295
